Regulon: GlmR regulon
Organism: Shewanella sediminis HAW-EB3
Source: RegPrecise 3
Regulator type: Transcription factor
Regulation mode: repressor
Size: 2 genes in 1 operons
Method: comparative genomics reconstruction; positions are relative to the first gene's start codon
Biological process: Lipopolysaccharide biosynthesis
Effector: Glucosamine-6-phosphate
Regulator family: DeoR
Regulator locus tag: Ssed_4482
Regulog: GlmR - Shewanellaceae

Regulated operons:
Operon glmR-glmS
  Site: ACCTTTCGAAACGAAACTT at -33 (score 6.2)
  glmR (Ssed_4482): Transcriptional regulator of glmS gene, DeoR family
  glmS (Ssed_4481): Glucosamine--fructose-6-phosphate aminotransferase [isomerizing] (EC 2.6.1.16)
